MNXR190850: CTP synthase (glutamine)

Reaction: UTP + L-glutamine + ATP + H2O = CTP + 2 H(+) + ADP + L-glutamate + phosphate
Mass and charge balanced.
Compounds:
- UTP (MNXM1101474; chebi:46398), C9H11N2O15P3, charge -4, SMILES O=C1C=CN([C@@H]2O[C@H](COP(=O)([O-])OP(=O)([O-])OP(=O)([O-])[O-])[C@@H](O)[C@H]2O)C(=O)N1
- L-glutamine (MNXM37; chebi:58359), C5H10N2O3, charge 0, SMILES NC(=O)CC[C@H]([NH3+])C(=O)[O-]
- ATP (MNXM3; chebi:30616), C10H12N5O13P3, charge -4, SMILES NC1=NC=NC2=C1N=CN2[C@@H]1O[C@H](COP(=O)([O-])OP(=O)([O-])OP(=O)([O-])[O-])[C@@H](O)[C@H]1O
- H2O (WATER; mnx:WATER), H2O, charge 0, SMILES [H]O[H]
- CTP (MNXM1103718; chebi:37563), C9H12N3O14P3, charge -4, SMILES NC1=NC(=O)N([C@@H]2O[C@H](COP(=O)([O-])OP(=O)([O-])OP(=O)([O-])[O-])[C@@H](O)[C@H]2O)C=C1
- H(+) (MNXM1; mnx:PROTON), H, charge 1, SMILES [H+]
- ADP (MNXM40333; chebi:456216), C10H12N5O10P2, charge -3, SMILES NC1=NC=NC2=C1N=CN2[C@@H]1O[C@H](COP(=O)([O-])OP(=O)([O-])[O-])[C@@H](O)[C@H]1O
- L-glutamate (MNXM741173; chebi:29985), C5H8NO4, charge -1, SMILES [NH3+][C@@H](CCC(=O)[O-])C(=O)[O-]
- phosphate (MNXM9; chebi:43474), HO4P, charge -2, SMILES [H]OP(=O)([O-])[O-]
EC numbers: 6.3.4.2 (CTP synthase (glutamine hydrolyzing))

The same reaction in each source database:
- BiGG CTPS2 (CTP synthase (glutamine)): ADP C10H12N5O10P2 + CTP C9H12N3O14P3 + L-Glutamate + 2 H+ + Phosphate = ATP C10H12N5O13P3 + L-Glutamine + H2O H2O + UTP C9H11N2O15P3
- BiGG CTPS2n (CTP synthase (glutamine)): ADP C10H12N5O10P2 + L-Glutamate + 2 H+ + Phosphate + CTP C9H12N3O14P3 = ATP C10H12N5O13P3 + L-Glutamine + H2O H2O + UTP C9H11N2O15P3
- KEGG R00573 (UTP:L-glutamine amido-ligase (ADP-forming)): ATP + UTP + L-Glutamine + H2O <=> ADP + Orthophosphate + CTP + L-Glutamate
- MetaCyc CTPSYN-RXN: ATP + UTP + L-glutamine + H2O => 2 H+ + ADP + phosphate + CTP + L-glutamate
- Rhea 26426: UTP + L-glutamine + ATP + H2O = CTP + L-glutamate + ADP + phosphate + 2 H(+)
- SABIO-RK 459: ATP + H2O + L-Glutamine + UTP = ADP + Phosphate + L-Glutamate + CTP
- ModelSEED rxn00412 (UTP:L-glutamine amido-ligase (ADP-forming); CTP synthase; CTP synthase (glutamine); CTP synthetase; R00573; UTP--ammonia ligase; UTP-ammonia ligase; UTP:ammonia ligase (ADP-forming); UTP:ammonia ligase(ADP-forming); ctp synthase; cytidine 5'-triphosphate synthetase; cytidine triphosphate synthetase; uridine triphosphate aminase): H2O + ATP + L-Glutamine + UTP = ADP + Phosphate + L-Glutamate + CTP + 2 H+
- ModelSEED rxn11276 (CTP synthase; CTP synthase (glutamine); CTP synthetase; UTP--ammonia ligase; UTP-ammonia ligase; UTP:L-glutamine amido-ligase (ADP-forming); UTP:ammonia ligase (ADP-forming); UTP:ammonia ligase(ADP-forming); ctp synthase; cytidine 5'-triphosphate synthetase; cytidine triphosphate synthetase; rll_386; uridine triphosphate aminase): H2O + ATP + L-Glutamine + UTP = ADP + Phosphate + L-Glutamate + CTP + 2 H+
- ModelSEED rxn27771 (CTP synthetase; CTP synthase; CTP synthase (glutamine); CTPSYN-RXN.d; UTP--ammonia ligase; UTP-ammonia ligase; UTP:L-glutamine amido-ligase (ADP-forming); UTP:ammonia ligase (ADP-forming); UTP:ammonia ligase(ADP-forming); ctp synthase; cytidine 5'-triphosphate synthetase; cytidine triphosphate synthetase; uridine triphosphate aminase): H2O + ATP + L-Glutamine + UTP = ADP + Phosphate + L-Glutamate + CTP + 2 H+
- ModelSEED rxn33242 (CTP synthase; CTP synthase (glutamine); CTP synthetase; UTP--ammonia ligase; UTP-ammonia ligase; UTP:L-glutamine amido-ligase (ADP-forming); UTP:ammonia ligase (ADP-forming); UTP:ammonia ligase(ADP-forming); ctp synthase; cytidine 5'-triphosphate synthetase; cytidine triphosphate synthetase; rxn224_m; uridine triphosphate aminase): H2O + ATP + L-Glutamine + UTP = ADP + Phosphate + L-Glutamate + CTP + 2 H+
- VMH CTPS2: Water + ATP + L-glutamine + UTP => 2 h + ADP + hydrogenphosphate + L-glutamate + CTP
